Weinstein_1995_NHE3 (CellML model, repository biosimulations/biosimulations-physiome)

Publication: PMID 7658195

Na/H antiporter ion transport kidney proximal tubule renal

Component concentrations
  values: Na_ext = 0.1 mM, Na_int = 0 mM, H_int = 0.001 mM, NH4_ext = 0 mM, NH4_int = 0 mM, pH_ext = 6
  d(pH_ext)/dtime = 2
  H_ext = 1000 * 10^(-pH_ext)
Component fluxes
  plot_a = (-J_NHE3_Na) / J_NHE3_Na_Max
  plot_b = 1 / plot_a